A compound

## Properties
  Formula: C24H27NO3
  Exact mass: 377.1991
  Mol weight: 377.47

The compound described above: Cryptopleurine
KEGG compound C10586

## Cross-references
  CAS: 482-22-4
  PubChem: 12769
  KNApSAcK: C00002331
  PDB-CCD: 3K8[PDBj]
  NIKKAJI: J1.055.230C
